MNXR109268: R04982

Reaction: 2-methoxy-6-(all-trans-hexaprenyl)phenol + O2 = 2-methoxy-6-all-trans-hexaprenyl-1,4-benzoquinone + H2O
Mass and charge balanced.
EC numbers: 1.14.13.-

The same reaction in each source database:
- ModelSEED rxn03390 (R04982; 2-Hexaprenyl-6-methoxyphenol monooxygenase): O2 + 2-Hexaprenyl-6-methoxyphenol = H2O + 2-Hexaprenyl-6-methoxy-1,4-benzoquinone
- ModelSEED rxn30326 (2-Hexaprenyl-6-methoxyphenol monooxygenase, mitochondrial; 2-Hexaprenyl-6-methoxyphenol monooxygenase; 2HP6MPMOm): O2 + 2-Hexaprenyl-6-methoxyphenol = H2O + 2-Hexaprenyl-6-methoxy-1,4-benzoquinone
